# FBXL8
Organism: Homo sapiens
Identifier: Q96CD0
Protein name: F-box/LRR-repeat protein 8

Regulation collected from pathway and interaction resources:
1. E2F4 (Transcription factor E2F4) regulates transcription of FBXL8 [HTRIdb; PMID 17531812]
2. FOXP3 (Forkhead box protein P3) regulates transcription of FBXL8 [HTRIdb; PMID 20554955]
3. Binding partners, no direction known: SKP1 [HINT, HPRD, HuRI, IntAct, Lit-BM-17, SPIKE; PMID 19159283, 26496610, 33961781, 10531037, 25416956, 32296183, 27705803]

Intercellular roles and location: intracellular